EC 4.2.2.10: pectin lyase (BRENDA) (part 5 of 5)
Reaction: [6-O-methyl-alpha-D-GalpA]n = [6-O-methyl-alpha-D-GalpA]m + 4-deoxy-6-O-methyl-alpha-D-galact-4-enuronosy-[6-O-methyl-alpha-D-GalpA]n-m-1

Stability:
- 20% loss of activity after overnight dialysis against 10 mM potassium phosphate, pH 7.5. 50% loss of activity after overnight dialysis against 10 mM Tris-HCl, pH 7.5. Complete loss of activity after dialysis against water; Pseudomonas fluorescens [Schlemmer 1987]
- addition of protein stabilizes the enzyme and doubles the half-life time; Aspergillus niger [Naidu 2003]
- Ca2+ increases thermal stability; Bacillus sp. (in: Bacteria) [Jong-Chon 1998]
- enzyme immobilization on monolithic CIM-disks does not affect the pH stability of the pectin lyase; Aspergillus japonicus [Delattre 2008]
- freezing and thawing causes 20% inactivation; Pseudomonas fluorescens [Schlemmer 1987]
- high ionic strength or high salt concentration appear to be essential for enzyme stability; Aspergillus niger [Van Houdenhoven 1975]
- immobilization appreciably enhances stability in the temperature range 25°C to 45°C; Aspergillus japonicus [Dinnella 1995]
- impact of glass transition on inactivation kinetics, glass transition temperature is decreased by ultrafiltration; Aspergillus niger [Taragano 2001]
- in dilute solutions, below 0.010 mg/ml, unstable at 4°C and -15°C; Aspergillus japonicus [Ishii 1975]
- partially purified enzyme is less stable than the crude enzyme; Aspergillus niger [Naidu 2003]
- the purified enzyme retains its full activity after exposure for 1 h at 60°C in 1.0 M ammonium sulfate, in the absence of ammonium sulfate the enzyme loses its 77% activity at 60°C, at higher temperatures (70-100°C), ammonium sulfate is not able to stabilize the activity of the pectin lyase; Aspergillus terricola [Yadav 2008a]
- the purified enzyme retains its full activity after exposure for 1 h at 60°C in 1.0 M ammonium sulfate, in the absence of ammonium sulfate, the enzyme loses its 77% activity at 60°C, at higher temperatures (70-100°C), ammonium sulfate is not able to stabilize the activity of the pectin lyase; Aspergillus terricola [Yadav 2008a]

Storage:
- -20°C, 50 mM Tris-HCl buffer, pH 8.0, stable for several months; Penicillium italicum [Alana 1991]
- 24°C, in the glassy state, enzyme is completely stable for 7 days, after that the activity is lost, inactivation kinetics, different temperatures and moisture levels; Aspergillus niger [Taragano 2001]
- 4°C, 50 mM Tris-HCl buffer, pH 8.0, stable for several weeks; Penicillium italicum [Alana 1991]
- 4°C, stable for 17 months; Aspergillus niger [Poturcu 2017]
- in the frozen state, stable for several months; Aspergillus japonicus [Ishii 1975]

Cloning:
- expressed in Escherichia coli; Aspergillus japonicus [Zhao 2008]
- expression in Escherichia coli; Penicillium sp. 'occitanis' [Hadj Sassi 2017]
- expression in Kluyveromces lactis; Penicillium griseoroseum [Colombo 2014]
- expression in Pichia pastoris; Talaromyces purpureogenus, Aspergillus niger [Perez-Fuentes 2014, Xu 2015]
- expression of mutant enzymes in Aspergillus niger strain NW188, subcloning in Escherichia coli DH5alpha; Aspergillus niger [Sanchez-Torres 2003]
- gene pel2, DNA and amino acid sequence determination and analysis, enzyme contains a signal peptide of 19 amino acids, overexpression under control of the promotor of the Aspergillus oryzae TEF1 gene; Aspergillus oryzae [Kitamoto 2001]
- gene pnl, functional overexpression of the soluble His-tagged enzyme in Escherichia coli BL21(DE3); Pseudomonas marginalis [Papi 2003]

Purification:
- 131.8fold; Bacillus sp. (in: Bacteria) [Kashyap 2000]
- 263fold; Aspergillus japonicus [Semenova 2003]
- 50fold; Curvularia inaequalis [Afifi 2002]
- ammonium sulfate fractionation, DEAE cellulose chromatography and Sephadex G-100 gel filtration; Aspergillus flavus [Yadav 2008b]
- ammonium sulfate precipitation and 2-step-column chromatography; Penicillium velutinum [Fawzi 2009]
- CM-Sepharose column chromatography and Bio-Gel P-60 gel filtration; Aspergillus japonicus [Zhao 2008]
- DEAE cellulose column chromatography and Sephadex G-100 gel filtration; Aspergillus terricola [Yadav 2008a]
- DEAE-cellulose column chromatography and Sephadex G100 gel filtration; Aspergillus terricola [Yadav 2008a]
- highly methoxylated cross-linked alcohol-insoluble solid column is a simple, inexpensive, convenient, and effective method for pectin lyase purification; Saccharomyces cerevisiae [Wu 2007]
- native wild-type enzyme and recombinant mutant enzymes to homogeneity; Aspergillus niger [Sanchez-Torres 2003]
- partial; Penicillium expansum, Aspergillus niger, Penicillium sp. [Silva 1993, Mantovani 2005, Yadav 2004]
- partial purification by ammonium sulfate precipitation; Bacillus cereus [Kumar 2016]
- partial purification of native enzyme, recombinant His-tagged enzyme from Escherichia coli, 113fold to near homogeneity via solubilization and renaturation of inclusion bodies, large DNA fragments prove to be contaminating by binding to the enzyme; Pseudomonas marginalis [Papi 2003]
- partially; Aspergillus niger, Pectobacterium carotovorum subsp. carotovorum, Paenibacillus macerans [Naidu 2003, Nguyen 2002, Taragano 2001, Kemenova 2000]
- purification by ammonium sulfate fractionation, cation-exchange chromatography on carboxymethyl cellulose followed by gel filtration chromatography; Fusarium lateritium [Yadav 2017]
- purification by ammonium sulfate fractionation, gel filtration and ion-exchange chromatography; Aspergillus niger [Poturcu 2017]
- purification from culture filtrate; Aspergillus flavus [Yadav 2014]
- purification from culture fluid; Alkalihalobacillus clausii [Li 2012]
- recombinant overexpressed enzyme; Aspergillus oryzae [Kitamoto 2001]
- recombinant protein, single step purification using His-Trap affinity column chromatography; Penicillium sp. 'occitanis' [Hadj Sassi 2017]
- Sephadex G 100 gel filtration and DEAE-cellulose column chromatography; Penicillium citrinum [Yadav 2009a]

Renaturation:
- renaturation with 8 M urea of recombinant His-tagged enzyme expressed in inclusion bodies in Escherichia coli; Pseudomonas marginalis [Papi 2003]

Application:
- orange peel agroindustrial waste can be utilized for production of enzyme in solid state culture; Curvularia inaequalis [Afifi 2002]
- the purified pectin lyase is efficient in retting of of natural fibers of mature stems of Linum usitatissimum, Cannabis sativa, and Crotalaria juncea; Penicillium citrinum [Yadav 2009a]
- the purified pectin lyase shows retting ability for natural fibers viz. Cannabis sativa and Linum usitatissimum; Aspergillus terricola [Yadav 2008a]
- tremendous applications in textile industry, plant tissue maceration, and fruit juice waste water treatment; Bacillus sp. (in: Bacteria) [Kashyap 2000]
- agriculture (purified enzyme is able to elicit disease resistance in cucumber seedlings); Alkalihalobacillus clausii [Li 2012]
- food industry (application for clarification of fruit juice. For apple, orange, pomegranate juices treated with the partially purified enzyme, the clarity values are 219.74, 206.38 and 203.48%, respectively); Aspergillus niger [Poturcu 2017]
- food industry (commercial pectic enzyme plays an important role in the process of winemaking for extraction, clarification, and filtration of fruit juice and wine puree to increase the yield and quality, such as pigment, flavor, transmittance, and viscosity); Vitis labrusca x Vitis vinifera [Hou 2008]
- food industry (enzyme is used for maceration and clarification in the process of fruit juice production. The recombinant strain 105 has a high potential to produce pectin lyase for application in industrial processes, such as textile and plant fiber processing, coffee and tea fermentation, oil extraction, industrial wastewater treatment, and paper making. It offers the advantage of producing great amounts of PL using sugar cane juice as the sole carbon source, which would lower production costs); Penicillium griseoroseum [Cardoso 2007]
- food industry (homogeneous pectin lyase from Penicillium canescens exhibits the ability to clarify apple juice. Efficient treatment of juice requires 0.2 mg of homogeneous enzyme); Penicillium canescens [Semenova 2006]
- food industry (pectin lyase PNL-ZJ5A can effectively decrease the viscosity and improve the yield of apple juice and light transmittance); Aspergillus niger [Xu 2015]
- food industry (successfully applied to production and clarification of juice); Penicillium canescens [Sinitsyna 2007]
- food industry (used for apple juice clarification); Aspergillus sp. [Diano 2008]
- industry (enzyme shows retting of Crotalaria juncea fibre in the presence of EDTA); Oidiodendron echinulatum [Yadav 2012]
- industry (purified enzyme shows efficient retting of Crotolaria juncea fibres); Aspergillus flavus [Yadav 2014]
- nutrition (macerin can be used in the production of fruit and vegetable purees and homogeneized pulp juices); Paenibacillus macerans [Kemenova 2000]
- nutrition (post harvest spoilage of citrus products); Penicillium italicum [Alana 1991]
- nutrition (potential for use in fruit juice processing); Aspergillus niger, Penicillium sp., Penicillium expansum [Mantovani 2005]
- synthesis (cheap and simple method of immobilization is attractive for the preparation of tailored systems for industrial application as well as for studies on substrate-enzyme-support interactions); Aspergillus niger [Hanisch 1978]
- synthesis (expression in a Kluyveromyces lactis ku80- strain defective in the non-homologous end-joining pathway increases the efficiency of homologous recombination with pKLAC1 vectors and the production and secretion of recombinant enzyme); Penicillium griseoroseum [Colombo 2014]
- synthesis (maximal production of functional Pnl1 is obtained after induction by 0.4 mM isopropyl beta-D-thiogalactoside at 30°C and 150 rpm for 16 h. The use of Origami host strain significantly improves the yield of the soluble active form of the enzyme); Penicillium sp. 'occitanis' [Hadj Sassi 2017]
- synthesis (maximum pectin lyase activity in a synthetic medium (42 g/l pectin, 40 g/l yeast extract, and 0.02 g/l iron sulfate) is 31 U/ml, and 46 U/ml in the agro-industrial medium (160 g/l orange peel, 150 g/l corn steep liquor, and 300 g/l parboiled rice water), obtained over 60 and 124 h of bioproduction, 180 r/min, 30 x02C, pH initial 5.5, and 5 million spores/ml, respectively); Aspergillus brasiliensis [Pili 2018]
- synthesis (maximum production of pectinase (3315 U/gds) and pectin lyase (10.5 U/gds) by Bacillus subtilis using solid state fermentation in the presence of a combination of orange peel and coconut fiber (4:1), with a moisture content of 60% at 35 °C and pH 4.0 after 4 days and 8 days of incubation, respectively. Pectin lyase production is unaffected by adding carbon and nitrogen source to the basal medium); Bacillus subtilis [Kaur 2017]
- synthesis (production of Aspergillus niger on wheat bran and citrus pectin in submerged culture); Aspergillus niger [Poturcu 2017]
- synthesis (production of pectin lyase by Aspergillus giganteus. The highest activity, using citrus pectin as carbon source, is obtained in 11-day-old standing cultures, but the highest specific activity is obtained in 6.5-day-old shaken cultures, at pH 6.5 and 35°C. Using orange waste as carbon source, the highest activity is observed in 8-day-old standing cultures, at pH 7.0 and 30°C); Aspergillus giganteus [Pedrolli 2010]
- synthesis (purification and surface immobilization using various concentrations of chitosan and glutaraldehyde as cross-linking agent. The immobilized fractions are highly stable over a pH and temperature range from 4-9 and 45-85°C, respectively. Chitosan-immobilized enzyme fractions retain more than 75% of their operational activities even after seven consecutive cycles); Neurospora crassa [Bibi 2017]

Names used:
- commercial pectic enzyme; Vitis labrusca x Vitis vinifera [Hou 2008]
- CPE; Vitis labrusca x Vitis vinifera [Hou 2008]
- enda-PL; Syncephalastrum racemosum [Babu 2006]
- endo PNL; Aspergillus niger, Pseudomonas fluorescens, Rhizopus arrhizus, Bacillus sp. (in: Bacteria), Pseudomonas marginalis, Aspergillus flavus, Aspergillus oryzae, Aspergillus sojae, Fusarium oxysporum, Aspergillus japonicus, Penicillium expansum, Colletotrichum lindemuthianum, Penicillium paxilli, Rhizoctonia solani, Penicillium italicum, Aspergillus ficuum, Penicillium viridicatum, Paenibacillus amylolyticus, Cystofilobasidium capitatum, Penicillium canescens, Alternaria mali, Globisporangium splendens, Pectobacterium aroidearum [Yadav 2009b]
- endo-pectin lyase; Paenibacillus macerans [Kemenova 2000]
- family 1 pectin lyase A; Aspergillus niger [Sanchez-Torres 2003]
- Forylase PA; Paenibacillus macerans [Kemenova 2000]
- Macerin G 10X; Paenibacillus macerans [Kemenova 2000]
- pectin lyase; Aspergillus japonicus, Curvularia inaequalis, Penicillium griseoroseum, Pectobacterium carotovorum subsp. carotovorum, Pseudomonas marginalis, Aspergillus oryzae, Cystofilobasidium capitatum, Paenibacillus amylolyticus, Thermoascus aurantiacus, Bacillus sp. (in: Bacteria) [Semenova 2003, Afifi 2002, Baracat-Pereira 1999, Nguyen 2002, Papi 2003, Kitamoto 2001, Nakagawa 2002, Sakiyama 2001, Martins 2002, Kashyap 2000, Zhao 2008]
- pectin lyase 1; Penicillium griseoroseum [Cardoso 2007]
- pectin lyase A; Aspergillus niger, Penicillium canescens [van Alebeek 2002, Sinitsyna 2007]
- pectinase; Paenibacillus amylolyticus, Thermoascus aurantiacus, Bacillus sp. (in: Bacteria) [Sakiyama 2001, Martins 2002, Kashyap 2000]
- pectinliase; Paenibacillus macerans [Kemenova 2000]
- pectinlyase; Aspergillus niger, Aspergillus sp. [Naidu 2003, Taragano 2001, Naidu 1999, Diano 2008]
- pectolyase Y23 (Seishin Pharmaceutical); Aspergillus japonicus [Dinnella 1995]
- Pel1; Aspergillus japonicus [Zhao 2008]
- PGL; Debaryomyces nepalensis [Gummadi 2006a]
- phytolyase; Paenibacillus macerans [Kemenova 2000]
- PL; Penicillium griseoroseum, Aspergillus niger, Thermoascus aurantiacus [Baracat-Pereira 1999, Naidu 2003, Taragano 2001, Martins 2002]
- PL1A; Aspergillus niger [Sanchez-Torres 2003]
- Pla; Aspergillus niger [van Alebeek 2002]
- plg1; Penicillium griseoroseum [Bazzolli 2006, Colombo 2014]
- plg2; Penicillium griseoroseum [Bazzolli 2006]
- PNL; Pectobacterium carotovorum subsp. carotovorum, Pseudomonas marginalis, Aspergillus terricola, Pectobacterium carotovorum, Aspergillus flavus, Penicillium citrinum, Aspergillus niger, Pseudomonas fluorescens, Rhizopus arrhizus, Bacillus sp. (in: Bacteria), Aspergillus oryzae, Aspergillus sojae, Fusarium oxysporum, Aspergillus japonicus, Penicillium expansum, Colletotrichum lindemuthianum, Penicillium paxilli, Rhizoctonia solani, Penicillium italicum, Aspergillus ficuum, Penicillium viridicatum, Paenibacillus amylolyticus, Cystofilobasidium capitatum, Penicillium canescens, Alternaria mali, Globisporangium splendens, Pectobacterium aroidearum [Nguyen 2002, Papi 2003, Yadav 2008a, Yamada 2008, Yadav 2008b, Yadav 2009a, Yadav 2009b]
- pnl-zj5a; Aspergillus niger [Xu 2015]
- Pnl1; Penicillium sp. 'occitanis' [Hadj Sassi 2017]
- Pnl2; Colletotrichum lindemuthianum [Lara-Marquez 2011]
- PnlH; Dickeya dadantii [Coulthurst 2008]
- polymethylgalacturonic transeliminase; Paenibacillus macerans [Kemenova 2000]
- Rohapect PTE; Paenibacillus macerans [Kemenova 2000]
- Ultrazym-100; Aspergillus niger [Hanisch 1978]
- Ultrazym-100 (Ciba-Geigy); Aspergillus niger [Van Houdenhoven 1975]
- Ultrazym-20 (Ciba-Geigy); Aspergillus niger [Van Houdenhoven 1975]
- Ultrazym-40 (Ciba-Geigy); Aspergillus niger [Van Houdenhoven 1975]

Organism:
- isolates GSP 101, 102 and 103. Among the naturally available pectic substances, lemon peel is best inducer and carbon source for production of the enzyme; Debaryomyces nepalensis [Gummadi 2006b]

References:
[Schlemmer 1987] Schlemmer, A.F.; Ware, C.F.; Keen, N.T. Purification and characterization of a pectin lyase produced by Pseudomonas fluorescens W51 (1987), J. Bacteriol., 169, 4493-4498.
[Ishii 1975] Ishii, S.; Yokotsuka, T. Purification and properties of pectin lyase from Aspergillus japonicus (1975), Agric. Biol. Chem., 39, 313-321.
[Van Houdenhoven 1975] Van Houdenhoven, F.E.A. Studies on pectin lyase (1975), Mededelingen Landbouwhogeschool, Communications Agricultural University, 75-13, 1-100.
[Dinnella 1995] Dinnella, C.; Lanzarini, G.; Ercolessi, P. Preparation and properties of an immobilized soluble-insoluble pectinlyase (1995), Process Biochem., 30, 151-157.
[Silva 1993] Silva, D.O.; Attwood, M.M.; Tempest, D.W. Partial purification and properties of pectin lyase from Penicillium expansum (1993), World J. Microbiol. Biotechnol., 9, 574-578.
[Alana 1991] Alana, A.; Llama, M.J.; Serra, J.L. Purification and some properties of the pectin lyase from Penicillium italicum (1991), FEBS Lett., 280, 335-340.
[Jong-Chon 1998] Jong-Chon, K.; Kim, H.Y.; Choi, Y.J. Production and characterization of acid-stable pectin lyase from Bacillus sp. PN33 (1998), J. Microbiol. Biotechnol., 8, 353-360.
[Hanisch 1978] Hanisch, W.H.; Rickard, P.A.D.; Nyo, S. Poly(methoxygalacturonide) lyase immobilized via titanium onto solid supports (1978), Biotechnol. Bioeng., 20, 95-106.
[Semenova 2003] Semenova, M.V.; Grishutin, S.G.; Gusakov, A.V.; Okunev, O.N.; Sinitsyn, A.P. Isolation and properties of pectinases from the fungus Aspergillus japonicus (2003), Biochemistry (Moscow), 68, 559-569.
[Afifi 2002] Afifi, A.F.; Fawzi, E.M.; Foaad, M.A. Purification and characterization of a pectin lyase produced by Curvularia inaequalis NRRL 13884 on orange peels waste, solid state culture (2002), Ann. Microbiol., 52, 287-297.
[Baracat-Pereira 1999] Baracat-Pereira, M.C.; Coelho, J.L.C.; Minussi, R.C.; Chaves-Alves, V.M.; Brandao, R.L.; Silva, D.O. Cyclic AMP and low molecular weight effector(s) present in yeast extract are involved in pectin lyase production by Penicillium griseoroseum cultured on sucrose (1999), Appl. Biochem. Biotechnol., 76, 129-141.
[Naidu 2003] Naidu, G.S.N.; Panda, T. Studies on pH and thermal deactivation of pectolytic enzymes from Aspergillus niger (2003), Biochem. Eng. J., 16, 57-67.
[Sanchez-Torres 2003] Sanchez-Torres, P.; Visser, J.; Benen, J.A. Identification of amino acid residues critical for catalysis and stability in Aspergillus niger family 1 pectin lyase A (2003), Biochem. J., 370, 331-337.
[Nguyen 2002] Nguyen, H.A.; Kaneko, J.; Kamio, Y. Temperature-dependent production of carotovoricin Er and pectin lyase in phytopathogenic Erwinia carotovora subsp. carotovora Er (2002), Biosci. Biotechnol. Biochem., 66, 444-447.
[Papi 2003] Papi, R.; Kyriakidis, D. Overexpression of the pectin lyase gene of Pseudomonas marginalis in Escherichia coli and purification of the active enzyme (2003), Biotechnol. Appl. Biochem., 37, 187-194.
[Taragano 2001] Taragano, V.M.; Pilosof, A.M.R. Calorimetric studies on dry pectinlyase preparations: impact of glass transition on inactivation kinetics (2001), Biotechnol. Prog., 17, 775-777.
[Naidu 1999] Naidu, G.S.N.; Panda, T. Performance of pectolytic enzymes during hydrolysis of pectic substances under assay conditions: a statistical approach (1999), Enzyme Microb. Technol., 25, 116-124.
[van Alebeek 2002] van Alebeek, G.J.; Christensen, T.M.; Schols, H.A.; Mikkelsen, J.D.; Voragen, A.G. Mode of action of pectin lyase A of Aspergillus niger on differently C(6)-substituted oligogalacturonides (2002), J. Biol. Chem., 277, 25929-25936.
[Kitamoto 2001] Kitamoto, N.; Yoshino-Yasuda, S.; Ohmiya, K.; Tsukagoshi, N. A second pectin lyase gene (pel2) from Aspergillus oryzae KBN616: its sequence analysis and overexpression, and characterization of the gene products (2001), J. Biosci. Bioeng., 91, 378-381.
[Nakagawa 2002] Nakagawa, T.; Yamada, K.; Miyaji, T.; Tomizuka, N. Cold-active pectinolytic activity of psychrophilic-basidiomycetous yeast Cystofilobasidium capitatum strain PPY-1 (2002), J. Biosci. Bioeng., 94, 175-177.
[Sakiyama 2001] Sakiyama, C.C.; Paula, E.M.; Pereira, P.C.; Borges, A.C.; Silva, D.O. Characterization of pectin lyase produced by an endophytic strain isolated from coffee cherries (2001), Lett. Appl. Microbiol., 33, 117-121.
[Kemenova 2000] Kemenova, V.A.; Bravova, G.B.; Sinitsina, O.A.; Demina, N.B.; Bykov, V.A.; Kataeva, N.N. Biochemical properties of a pectinliase enzyme preparation (2000), Pharm. Chem. J., 34, 393-394.
[Martins 2002] Martins, E.S.; Silva, D.; Da Silva, R.; Gomes, E. Solid state production of thermostable pectinases from thermophilic Thermoascus aurantiacus (2002), Process Biochem., 37, 949-954.
[Kashyap 2000] Kashyap, D.R.; Chandra, S.; Kaul, A.; Tewari, R. Production, purification and characterization of pectinase from a Bacillus sp. DT7 (2000), World J. Microbiol. Biotechnol., 16, 277-282.
[Mantovani 2005] Mantovani, C.F.; Geimba, M.P.; Brandelli, A. Enzymatic clarification of fruit juices by fungal pectin lyase (2005), Food Biotechnol., 19, 173-181.
[Yadav 2004] Yadav, S.; Shastri, N.V. Partial purification of an extracellular pectin lyase from a strain of Aspergillus niger (2004), Indian J. Microbiol., 44, 201-204.
[Semenova 2006] Semenova, M.V.; Sinitsyna, O.A.; Morozova, V.V.; Fedorova, E.A.; Gusakov, A.V.; Okunev, O.N.; Sokolova, L.M.; Koshelev, A.V.; Bubnova, T.V.; Vinetskii, Y.P.; Sinitsyn, A.P. Use of a preparation from fungal pectin lyase in the food industry (2006), Appl. Biochem. Microbiol., 42, 598-602.
[Gummadi 2006a] Gummadi, S.N.; Kumar, D.S. Optimization of chemical and physical parameters affecting the activity of pectin lyase and pectate lyase from Debaryomyces nepalensis: a statistical approach (2006), Biochem. Eng. J., 30, 130-137.
[Sinitsyna 2007] Sinitsyna, O.A.; Fedorova, E.A.; Semenova, M.V.; Gusakov, A.V.; Sokolova, L.M.; Bubnova, T.M.; Okunev, O.N.; Chulkin, A.M.; Vavilova, E.A.; Vinetsky, Y.P.; Sinitsyn, A.P. Isolation and characterization of extracellular pectin lyase from Penicillium canescens (2007), Biokhimiya, 72, 565-571.
[Bazzolli 2006] Bazzolli, D.S.; Ribon, A.O.; de Queiroz, M.V.; de Araujo, E.F. Molecular characterization and expression profile of pectin-lyase-encoding genes from Penicillium griseoroseum (2006), Can. J. Microbiol., 52, 1070-1077.
[Wu 2007] Wu, M.C.; Jiang, C.M.; Huang, P.H.; Wu, M.Y.; Wang, Y.T. Separation and utilization of pectin lyase from commercial pectic enzyme via highly methoxylated cross-linked alcohol-insoluble solid chromatography for wine methanol reduction (2007), J. Agric. Food Chem., 55, 1557-1562.
[Cardoso 2007] Cardoso, P.G.; Ribeiro, J.B.; Teixeira, J.A.; de Queiroz, M.V.; de Araujo, E.F. Overexpression of the plg1 gene encoding pectin lyase in Penicillium griseoroseum (2007), J. Ind. Microbiol. Biotechnol., 35, 159-166.
[Babu 2006] Babu, K.J.; Reddy, S.M. Intraspecific variation among three isolates of Syncephalastrum racemosum in production of pectin lyases (2006), Proc. Natl. Acad. Sci. USA, 76, 165-170.
[Gummadi 2006b] Gummadi, S.N.; Kumar, D.S. Pectin lyase and pectate lyase from Debaryomyces nepalensis isolated from apple (2006), Res. J. Microbiol., 1, 152-159.
[Diano 2008] Diano, N.; Grimaldi, T.; Bianco, M.; Rossi, S.; Gabrovska, K.; Yordanova, G.; Godjevargova, T.; Grano, V.; Nicolucci, C.; Mita, L.; Bencivenga, U.; Canciglia, P.; Mita, D.G. Apple juice clarification by immobilized pectolytic enzymes in packed or fluidized bed reactors (2008), J. Agric. Food Chem., 56, 11471-11477.
[Zhao 2008] Zhao, Q.; Yuan, S.; Wang, X.; Zhang, Y.; Zhu, H.; Lu, C. Restoration of mature etiolated cucumber hypocotyl cell wall susceptibility to expansin by pretreatment with fungal pectinases and EGTA in vitro (2008), Plant Physiol., 147, 1874-1885.
[Yadav 2008a] Yadav, S.; Yadav, P.K.; Yadav, D.; Yadav, K.D. Purification and characterization of pectin lyase produced by Aspergillus terricola and its application in retting of natural fibers (2008), Appl. Biochem. Biotechnol., 159, 270-283.
[Yamada 2008] Yamada, K.; Kaneko, J.; Kamio, Y.; Itoh, Y. Binding sequences for RdgB, a DNA damage-responsive transcriptional activator, and temperature-dependent expression of bacteriocin and pectin lyase genes in Pectobacterium carotovorum subsp. carotovorum (2008), Appl. Environ. Microbiol., 74, 6017-6025.
[Delattre 2008] Delattre, C.; Michaud, P.; Vijayalakshmi, M.A. New monolithic enzymatic micro-reactor for the fast production and purification of oligogalacturonides (2008), J. Chromatogr. B, 861, 203-208.
[Hou 2008] Hou, C.Y.; Lin, Y.S.; Wang, Y.T.; Jiang, C.M.; Lin, K.T.; Wu, M.C. Addition of phenolic acids on the reduction of methanol content in wine (2008), J. Food Sci., 73, C432-C437.
[Coulthurst 2008] Coulthurst, S.J.; Palmer, T. A new way out: protein localization on the bacterial cell surface via Tat and a novel Type II secretion system (2008), Mol. Microbiol., 69, 1331-1335.
[Yadav 2008b] Yadav, S.; Yadav, P.K.; Yadav, D.; Yadav, K.D. Purification and characterization of an alkaline pectin lyase from Aspergillus flavus (2008), Process Biochem., 43, 547-552.
[Fawzi 2009] Fawzi, E. Purification and characterization of the pectin lyase and protease produced by Penicillium velutinum grown on Eichhornia crassipes under solid state fermentation (2009), Ann. Microbiol., 59, 755-761.
[Yadav 2009a] Yadav, S.; Yadav, P.K.; Yadav, D.; Yadav, K.D. Purification and characterization of pectin lyase secreted by Penicillium citrinum (2009), Biochemistry (Moscow), 74, 800-806.
[Yadav 2009b] Yadav, S.; Yadav, P.; Yadav, D.; Yadav, K. Pectin lyase: A review (2009), Process Biochem., 44, 1-10.
[Pedrolli 2010] Pedrolli, D.B.; Carmona, E.C. Pectin lyase from Aspergillus giganteus: comparative study of productivity of submerged fermentation on citrus pectin and orange waste (2010), Prikl. Biokhim. Mikrobiol., 45, 677-683.
[Li 2012] Li, Z.; Bai, Z.; Zhang, B.; Li, B.; Jin, B.; Zhang, M.; Lin, F.; Zhang, H. Purification and characterization of alkaline pectin lyase from a newly isolated Bacillus clausii and its application in elicitation of plant disease resistance (2012), Appl. Biochem. Biotechnol., 167, 2241-2256.
[Lara-Marquez 2011] Lara-Marquez, A.; Zavala-Paramo, M.G.; Lopez-Romero, E.; Calderon-Cortes, N.; Lopez-Gomez, R.; Conejo-Saucedo, U.; Cano-Camacho, H. Cloning and characterization of a pectin lyase gene from Colletotrichum lindemuthianum and comparative phylogenetic/structural analyses with genes from phytopathogenic and saprophytic/opportunistic microorganisms (2011), BMC Microbiol., 11, 260.
[Perez-Fuentes 2014] Perez-Fuentes, C.; Cristina Ravanal, M.; Eyzaguirre, J. Heterologous expression of a Penicillium purpurogenum pectin lyase in Pichia pastoris and its characterization (2014), Fungal Biol., 118, 507-515.
[Yadav 2012] Yadav, S.; Dubey, A.K.; Anand, G.; Yadav, D. Characterization of a neutral pectin lyase produced by Oidiodendron echinulatum MTCC 1356 in solid state fermentation (2012), J. Basic Microbiol., 52, 713-720.
[Colombo 2014] Colombo, L.T.; Rosa, J.C.; Braganca, C.R.; Ignacchiti, R.P.; Alvim, M.C.; Silveira, W.B.; de Queiroz, M.V.; Bazzolli, D.M.; Passos, F.M. Construction of a Kluyveromyces lactis ku80- host strain for recombinant protein production: extracellular secretion of pectin lyase and a streptavidin-pectin lyase chimera (2014), Mol. Biotechnol., 56, 319-328.
[Yadav 2014] Yadav, S.; Dubey, A.K.; Anand, G.; Yadav, D. Purification and characterization of pectin lyase secreted by Aspergillus flavus MTCC 10938 (2014), Prikl. Biokhim. Mikrobiol., 49, 396-401.
[Kaur 2017] Kaur, S.; Gupta, V. Production of pectinolytic enzymes pectinase and pectin lyase by Bacillus subtilis SAV-21 in solid state fermentation (2017), Ann. Microbiol., 67, 333-342 .
[Poturcu 2017] Poturcu, K.; Ozmen, I.; Biyik, H. Characterization of an alkaline thermostable pectin lyase from newly isolated Aspergillus niger _WHAK1 and its application on fruit juice clarification (2017), Arab. J. Sci. Eng., 42, 19-29 .
[Yadav 2017] Yadav, S.; Maurya, S.; Anand, G.; Dwivedi, R.; Yadav, D. Purification and characterization of a highly alkaline pectin lyase from Fusarium lateritum MTCC 8794 (2017), Biologia, 72, 245-251 .
[Bibi 2017] Bibi, F.; Irshad, M.; Anwar, Z.; Bhatti, K.; Raza, A. Improved catalytic functionalities of purified pristine and chitosan-immobilized polygalacturonase, and pectin lyase (2017), Chem. Eng. Res. Des., 128, 146-154 .
[Pili 2018] Pili, J.; Danielli, A.; Nyari, N.L.; Zeni, J.; Cansian, R.L.; Backes, G.T.; Valduga, E. Biotechnological potential of agro-industrial waste in the synthesis of pectin lyase from Aspergillus brasiliensis (2018), Food Sci. Technol. Int., 24, 97-109 .
[Hadj Sassi 2017] Hadj Sassi, A.; Trigui-Lahiani, H.; Abdeljalil, S.; Gargouri, A. Enhancement of solubility, purification and inclusion-bodies-refolding of an active pectin lyase from Penicillium occitanis expressed in Escherichia coli (2017), Int. J. Biol. Macromol., 95, 256-262 .
[Kumar 2016] Kumar, G.; Suneetha, V. Characterization of pectin lyase and polygalacturonase from novel Bacillus cereus GS-2 isolated from Chittoor and Vellore fruit industrial dump sites by SEM, 16SrRNA sequencing, ion-exchange, SDS and HPLC analysis (2016), J. Pure Appl. Microbiol., 10, 741-749 .
[Xu 2015] Xu, S.X.; Qin, X.; Liu, B.; Zhang, D.Q.; Zhang, W.; Wu, K.; Zhang, Y.H. An acidic pectin lyase from Aspergillus niger with favourable efficiency in fruit juice clarification (2015), Lett. Appl. Microbiol., 60, 181-187 .